Relations of Homo sapiens KCTD8 in Comparative Toxicogenomics Database, through Pathway Commons
Pathway Commons computed the links between genes from records about chemicals. Many just mean that two genes share a chemical or a treatment in the cited papers.

KCTD8 has its state changed by AQP7 [PMID 11972053, 32406909]; AQP9 [PMID 11972053, 19341753, 32406909]; AS3MT [PMID 28537708, 32406909]; CTSL [PMID 23968587, 32406909]; GSTO1 [PMID 16930657, 32406909]; PNP [PMID 12928150, 19248796, 32406909]; SLCO1B1 [PMID 16479312, 32406909].
KCTD8 is affected by 2-palmitoylglycerol [PMID 37199045]; aflatoxin B1 [PMID 27153756, 30157460]; arsenite(3-) [PMID 32406909]; atrazine [PMID 22378314]; benzo[a]pyrene [PMID 22316170, 27901495, 28329817]; bisphenol A [PMID 31601247]; diazinon [PMID 22964155]; lead(0) [PMID 28903495]; methylmercury chloride [PMID 34089799]; paracetamol [PMID 29067470]; silicon dioxide [PMID 23806026]; sunitinib [PMID 31533062].
KCTD8 is in a complex with G3BP1.